Slc17a5 (RGD:1311388)
Organism: Rattus norvegicus
Type: Gene Ontology causal activity model

Activities:
1. D-glucuronate transmembrane transporter activity, enabled by Slc17a5 [PMID 20424173]

Gene products: Slc17a5